SEED subsystem: DNA replication, archaeal

Functional roles, each with the reactions it catalyses.

ATP-dependent DNA ligase (EC 6.5.1.1)
  (nothing) <=> DNA replication (rxn13783)

Class: DNA Metabolism > DNA replication